Curated chemical-gene interactions, Comparative Toxicogenomics Database
Organism: Papio

Interactions in context:
- the compound inhibits the reaction [Phorbol Esters results in increased expression of PLAT mRNA] (PMID 1310687)
- the compound inhibits the reaction [Phorbol Esters results in increased expression of PLAT protein] (PMID 1310687)

Compound: Staurosporine (MeSH D019311)
